Reaction: N-Succinyl-L-2-aminoheptanedioate (MNXM168601) + H2O (WATER) = succinate (MNXM25) + 2-aminopimelic acid (MNXM34890)
Not balanced or not checked.
Compounds:
- N-Succinyl-L-2-aminoheptanedioate (MNXM168601; sabiorkM:27029)
- H2O (WATER; mnx:WATER), H2O, charge 0, SMILES [H]O[H]
- succinate (MNXM25; chebi:30031), C4H4O4, charge -2, SMILES O=C([O-])CCC(=O)[O-]
- 2-aminopimelic acid (MNXM34890; chebi:64305), C7H13NO4, charge 0, SMILES NC(CCCCC(=O)O)C(=O)O

The same reaction in each source database:
- SABIO-RK: H2O + N-Succinyl-L-2-aminoheptanedioate = Succinate + 2-Aminoheptanedioate

Names: succinyl-diaminopimelate desuccinylase
EC numbers: 3.5.1.18 (succinyl-diaminopimelate desuccinylase)
Source identifiers: SABIO-RK 11826
MetaNetX MNXR130827
